MTAP (Homo sapiens): relations recorded in HumanCyc
Pathway Commons derived these pairs by rule from the database's reactions. Any PMIDs belong to those reactions, and may not test the pair.

MTAP catalyses a step that follows the step catalysed by DNM1 [PMID 8687427]; DNM1L [PMID 8687427]; DNM2 [PMID 8687427]; DNM3 [PMID 8687427]; LHPP [PMID 656444, 3091600, 4130389, 6022858, 6785752, 8687427 and 4 more]; LSG1 [PMID 8687427]; MTG1 [PMID 8687427]; NAXD [PMID 8687427, 21994945]; NOCT [PMID 8687427, 31147539]; NTPCR [PMID 8687427, 17291528]; PPA1 [PMID 656444, 2543672, 3091600, 4130389, 6022858, 6785752 and 8 more]; PPA2 [PMID 8687427]; PRUNE1 [PMID 8687427]; SMS [PMID 2543672, 2730590, 3091600, 6785752, 7546290, 8687427 and 2 more]; TSR3 [PMID 3091600, 6785752, 8687427, 22464254, 27084949].
MTAP catalyses a step that precedes the step catalysed by APRT [PMID 457664, 865583, 1746557, 2543672, 3091600, 3343350 and 10 more].